A KEGG ortholog group

The ortholog described above: EF-hand calcium-binding domain-containing protein 9
KEGG ortholog K25646
Symbol: EFCAB9

## Genes in model organisms
Homo sapiens (human): EFCAB9
Rattus norvegicus (rat): Efcab9
